MNXR202342: reaction in the MetaNetX namespace

Reaction: (5S)-hydroperoxy-(6E,8Z)-octadecadienoate (MNXM1378810) = O2 (MNXM735438) + (5Z,8Z)-octadecadienoate (MNXM81727)
Mass and charge balanced.

The same reaction in each source database:
- Rhea 75819: (5Z,8Z)-octadecadienoate + O2 = (5S)-hydroperoxy-(6E,8Z)-octadecadienoate
